MNXR159236: 2-lysophosphatidylcholine O-acyl transferase (22:6(4Z,7Z,10Z,13Z,16Z,19Z)/16:1(9Z))

Reaction: 1-22:6(4Z,7Z,10Z,13Z,16Z,19Z)-2-lysophosphatidylcholine + (9Z)-hexadecenoyl-CoA = Phosphatidylcholine(22:6(4Z,7Z,10Z,13Z,16Z,19Z)/16:1(9Z)) + CoA
Not balanced or not checked.
Compounds:
- 1-22:6(4Z,7Z,10Z,13Z,16Z,19Z)-2-lysophosphatidylcholine (MNXM1091655; biggM:1agpc226)
- (9Z)-hexadecenoyl-CoA (MNXM1364251; chebi:61540), C37H60N7O17P3S, charge -4, SMILES CCCCCC/C=C\CCCCCCCC(=O)SCCNC(=O)CCNC(=O)[C@H](O)C(C)(C)COP(=O)([O-])OP(=O)([O-])OC[C@H]1O[C@@H](N2C=NC3=C2N=CN=C3N)[C@H](O)[C@@H]1OP(=O)([O-])[O-]
- Phosphatidylcholine(22:6(4Z,7Z,10Z,13Z,16Z,19Z)/16:1(9Z)) (MNXM1093811; biggM:pc226n31619Z)
- CoA (MNXM727276; chebi:57287), C21H32N7O16P3S, charge -4, SMILES CC(C)(COP(=O)([O-])OP(=O)([O-])OC[C@H]1O[C@@H](N2C=NC3=C2N=CN=C3N)[C@H](O)[C@@H]1OP(=O)([O-])[O-])[C@@H](O)C(=O)NCCC(=O)NCCS

The same reaction in each source database:
- BiGG LPCAT_DHA_HDE_sn2_c (2-lysophosphatidylcholine O-acyl transferase (22:6(4Z,7Z,10Z,13Z,16Z,19Z)/16:1(9Z))): Coenzyme A + Phosphatidylcholine(22:6(4Z,7Z,10Z,13Z,16Z,19Z)/16:1(9Z)) = Hexadecenoyl-CoA (n-C16:1CoA) + 1-22:6(4Z,7Z,10Z,13Z,16Z,19Z)-2-lysophosphatidylcholine
